Organism: Shigella flexneri

Member: Putative reactive intermediate deaminase TdcF, gene tdcF (SF3153), UniProt P0AGL4, EC 3.5.4.-
  Function: May be a post-translational regulator that controls the metabolic fate of L-threonine or the potentially toxic intermediate 2-ketobutyrate.
Regulator: HTH-type transcriptional regulator TdcA, gene tdcA (SF3158), UniProt P0ACQ9
  Function: Transcriptional activator for the tdcABCDE operon.

Sub-pathway: propanoate from L-threonine
Step 1 of 4: L-threonine dehydratase catabolic TdcB, gene tdcB (SF3157), UniProt P0AGF9, EC 4.3.1.19, 4.3.1.17
  L-threonine = 2-oxobutanoate + NH4(+) [RHEA:22108]
  L-serine = pyruvate + NH4(+) [RHEA:19169]
  Cofactors: pyridoxal 5'-phosphate
  Regulation: Each protein molecule can bind up to four molecules of AMP, which act as an allosteric activator to the enzyme.

Pathway: L-threonine degradation via propanoate pathway (amino-acid degradation) in Shigella flexneri.
